Pathway figure: MRPL13 regulates the PI3K/AKT/mTOR signaling pathway to promote proliferation, migration, and EMT in breast cancer cells
Paper: Mitochondrial ribosomal proteins: potential targets for cancer prognosis and therapy. Jianqing Zhu, et al. Front Oncol. 2025;15(NA). PMC12074914, F2
Text mining of the figure suggests these Homo sapiens genes: PIK3CA, PIK3CB, PIK3CD, PIK3CG, PIK3R3, PIK3R4, PIK3R5, PIK3R6, PIK3R1, PIK3R2, MTOR, MRPL1, MRPL2, MRPL3, MRPL4, MRPL9, MRPL10, MRPL11, MRPL12, MRPL13, MRPL14, MRPL15, MRPL16, MRPL17, MRPL18, MRPL19, MRPL20, MRPL21, MRPL22, MRPL23, MRPL24, MRPL27, MRPL28, MRPL30, MRPL32, MRPL33, MRPL34, MRPL35, MRPL36, MRPL37, MRPL38, MRPL39, MRPL40, MRPL41, MRPL42, MRPL43, MRPL44, MRPL45, MRPL46, MRPL47, MRPL48, MRPL49, MRPL50, MRPL51, MRPL52, MRPL53, MRPL54, MRPL55, MRPL57, AKT1, AKT2, AKT3, ITK, SLC22A3

Caption: MRPL13 regulates the PI3K/AKT/mTOR signaling pathway to promote proliferation, migration, and EMT in breast cancer cells. (1) Upregulation of the MRPL13 gene increases the synthesis of MRPL13 protein, (2) which in turn causes mitochondrial dysfunction. (3) This alteration in mitochondrial function aberrantly activates PI3K, (4) which phosphorylates PIP2 on the cell membrane to generate PIP3. (5) PIP3 recruits and activates AKT, (6) and phosphorylated AKT subsequently activates mTOR. Phosphorylated mTOR promotes proliferation and migration of breast cancer cells, as well as the EMT process. PI3K, Phosphoinositide 3-Kinase. PIP2, phosphatidylinositol-4,5-bisphosphate. PIP3, phosphatidylinositol-3,4,5-trisphosphate. AKT, Protein Kinase B. mTOR, Mechanistic Target of Rapamycin. EMT, epithelial-mesenchymal transition
